MNXR170295: reaction in the MetaNetX namespace

Reaction: 1,2-diheptanoyl-sn-glycero-3-phosphocholine (MNXM70746) + 1,2-dihexanoyl-sn-glycero-3-phosphoethanolamine (MNXM72692) = 1-hexanoyl-2-heptanoyl-sn-glycero-3-phosphocholine (MNXM745439) + 1-heptanoyl-2-hexanoyl-sn-glycero-3-phosphoethanolamine (MNXM745450)
Mass and charge balanced.
Compounds:
- 1,2-diheptanoyl-sn-glycero-3-phosphocholine (MNXM70746; chebi:138195), C22H44NO8P, charge 0, SMILES CCCCCCC(=O)OC[C@H](COP(=O)([O-])OCC[N+](C)(C)C)OC(=O)CCCCCC
- 1,2-dihexanoyl-sn-glycero-3-phosphoethanolamine (MNXM72692; chebi:138216), C17H34NO8P, charge 0, SMILES CCCCCC(=O)OC[C@H](COP(=O)([O-])OCC[NH3+])OC(=O)CCCCC
- 1-hexanoyl-2-heptanoyl-sn-glycero-3-phosphocholine (MNXM745439; chebi:138197), C21H42NO8P, charge 0, SMILES CCCCCCC(=O)O[C@H](COC(=O)CCCCC)COP(=O)([O-])OCC[N+](C)(C)C
- 1-heptanoyl-2-hexanoyl-sn-glycero-3-phosphoethanolamine (MNXM745450; chebi:138217), C18H36NO8P, charge 0, SMILES CCCCCCC(=O)OC[C@H](COP(=O)([O-])OCC[NH3+])OC(=O)CCCCC

The same reaction in each source database:
- Rhea 54492: 1,2-dihexanoyl-sn-glycero-3-phosphoethanolamine + 1,2-diheptanoyl-sn-glycero-3-phosphocholine = 1-heptanoyl-2-hexanoyl-sn-glycero-3-phosphoethanolamine + 1-hexanoyl-2-heptanoyl-sn-glycero-3-phosphocholine
